EC 3.2.1.139: alpha-glucuronidase (BRENDA) (part 1 of 3)
Reaction: an alpha-D-glucuronoside + H2O = an alcohol + D-glucuronate
Class: Hydrolases > Glycosylases > Glycosidases, i.e. enzymes that hydrolyse O- and S-glycosyl compounds
Synonyms: (4-O-methyl)-alpha-glucuronidase, 4-O-methylglucuronidase, aGlu, Agu115, Agu115A, Agu4B, AguA, alpha-(4-O-methyl)-D-glucuronidase, alpha-D-glucuronidase, Alpha-glucosiduronase, alpha-glucosiduronate glucuronohydrolase, alpha-glucuronidase, amylouronate hydrolase-I, Aryl alpha-glucuronidase, AugA, AUH-I, BoAgu115A, DEG75-AG, GH115, GH115 glucuronidase, GH67, GH67 alpha-glucuronidase, GlcA115A, GlcA67A, GLRI, glucuronidase, alpha-, non-xylanolytic alpha-glucuronidase, p-nitrophenyl alpha-D-glucuronide-hydrolyzing enzyme, Pjdr2_5977, PNP-GAase, RUM630-AG, Sde_1755, TrDCase, TreDCase

Uchida, H.; Nanri, T.; Kawabata, Y.; Kusakabe, I.; Murakami, K. Purification and characterization of intracellular alpha-glucuronidase from Aspergillus niger 5-16 (1992), Biosci. Biotechnol. Biochem., 56, 1608-1615.
Organisms: Aspergillus niger, Aspergillus niger 5-16
Substrates and products: 4-O-methyl-glucuronosyl-xylotriose + H2O -> 4-O-methyl-glucuronate + xylotriose [Aspergillus niger, Aspergillus niger 5-16]; glucuronosyl-xylotriose + H2O -> glucuronate + xylotriose [Aspergillus niger, Aspergillus niger 5-16]
Inhibitors (-): Ag+ [Aspergillus niger]; Al3+ [Aspergillus niger]; Fe2+ [Aspergillus niger]; Fe3+ [Aspergillus niger]; Hg2+ [Aspergillus niger]; Monoiodoacetic acid [Aspergillus niger]; N-bromosuccinimide [Aspergillus niger]; SDS [Aspergillus niger]; Sn2+ [Aspergillus niger]
KM: 0.37 mM for 4-O-Methyl-glucuronosyl-xylotriose (enzyme form CM-I) [Aspergillus niger]; 0.47 mM for 4-O-Methyl-glucuronosyl-xylotriose (enzyme form CM-II) [Aspergillus niger]; 0.77 mM for glucuronosyl-xylotriose (enzyme form CM-I) [Aspergillus niger]; 0.82 mM for glucuronosyl-xylotriose (enzyme form CM-II) [Aspergillus niger]
Localisation: intracellular [Aspergillus niger]
Subunits: monomer (1 * 130000, SDS-PAGE) [Aspergillus niger]
Molecular weight: 130000 Da (1 * 130000, SDS-PAGE) [Aspergillus niger]; 150000 Da (gel filtration) [Aspergillus niger]
pH optimum: 4.8 [Aspergillus niger]
pH range: 4-5.6 (about 50% of maximal activity at pH 4.5 and 5.6) [Aspergillus niger]
Temperature optimum: 60 °C [Aspergillus niger]
pH stability: 4.5-7 (50°C, 1 h, stable) [Aspergillus niger]
Thermal stability: 50 °C (pH 4.5-7.0, 1 h, stable) [Aspergillus niger]
Purification: 2 enzym forms: CM-I and CM-II [Aspergillus niger]

Puls, J. alpha-Glucuronidases in the hydrolysis of wood xylans (1992), Xylans and Xylanases (Visser, J. , et al. , Eds. ) Elsevier, Amsterdam, , 213-224.
Organisms: Agaricus bisporus, Aspergillus awamori, Hypomyces rosellus, Laetiporus sulphureus, Pleurotus ostreatus, Polyporus versicolor, Streptomyces olivochromogenes, Thermoascus aurantiacus, Trichoderma reesei, Tyromyces palustris
Natural substrates and products: enzyme is involved in hydrolysis of wood xylans [Agaricus bisporus]
Substrates and products: 4-O-methyl-D-glucuronosyl-xylitol + H2O -> 4-O-methyl-D-glucuronate + xylitol [Agaricus bisporus, Pleurotus ostreatus, Tyromyces palustris, Polyporus versicolor, Laetiporus sulphureus, Thermoascus aurantiacus]; 4-O-methyl-D-glucuronosylxylan + H2O -> 4-O-methyl-D-glucuronate + xylan (at 52% of the activity with 4-O-methyl-glucuronosyl-xylobiose) [Thermoascus aurantiacus]; 4-O-methyl-glucuronosyl-xylobiose + H2O -> 4-O-methyl-glucuronate + xylobiose [Agaricus bisporus, Trichoderma reesei, Thermoascus aurantiacus]; 4-O-methyl-glucuronosyl-xylohexaose + H2O -> 4-O-methyl-glucuronate + xylohexaose [Thermoascus aurantiacus]; 4-O-methyl-glucuronosyl-xylohexaose + H2O -> 4-O-methyl-glucuronate + xylohexaose (at 53% of the activity with 4-O-methyl-glucuronosyl-xylobiose) [Agaricus bisporus]; 4-O-methyl-glucuronosyl-xylopentaose + H2O -> 4-O-methyl-glucuronate + xylopentaose [Thermoascus aurantiacus]; 4-O-methyl-glucuronosyl-xylopentaose + H2O -> 4-O-methyl-glucuronate + xylopentaose (at 50% of the activity with 4-O-methyl-glucuronosyl-xylobiose) [Agaricus bisporus]; 4-O-methyl-glucuronosyl-xylose + H2O -> 4-O-methyl-glucuronate + xylose [Trichoderma reesei]; 4-O-methyl-glucuronosyl-xylose + H2O -> 4-O-methyl-glucuronate + xylose (no activity) [Agaricus bisporus]; 4-O-methyl-glucuronosyl-xylose + H2O -> 4-O-methyl-glucuronate + xylose (96% of the activity with 4-O-methyl-glucuronosyl-xylobiose) [Thermoascus aurantiacus]; 4-O-methyl-glucuronosyl-xylotetraose + H2O -> 4-O-methyl-glucuronate + xylotetraose [Trichoderma reesei]; 4-O-methyl-glucuronosyl-xylotetraose + H2O -> 4-O-methyl-glucuronate + xylotetraose (at 96% of the activity with 4-O-methyl-glucuronosyl-xylobiose) [Agaricus bisporus, Thermoascus aurantiacus]; 4-O-methyl-glucuronosyl-xylotriose + H2O -> 4-O-methyl-glucuronate + xylotriose [Trichoderma reesei]; 4-O-methyl-glucuronosyl-xylotriose + H2O -> 4-O-methyl-glucuronate + xylotriose (at 96% of the activity 4-O-methyl-glucuronosyl-xylobiose) [Thermoascus aurantiacus]; 4-O-methyl-glucuronosyl-xylotriose + H2O -> 4-O-methyl-glucuronate + xylotriose (at 99% of the activity with 4-O-methyl-glucuronosyl-xylobiose) [Agaricus bisporus]
Molecular weight: 100000 Da [Trichoderma reesei]; 160000 Da (gel filtration) [Agaricus bisporus]
pH optimum: 3.3-3.8 [Agaricus bisporus]; 4.5 [Thermoascus aurantiacus]; 5 [Trichoderma reesei]

Kim, D.H.; Jang, H.S.; Lee, S.W. Bacteroides J-37, a human intestinal bacterium, produces alpha-glucuronidase (1997), Biol. Pharm. Bull., 20, 834-837.
Organisms: Bacteroides sp., Bacteroides sp. J-37
Substrates and products: beta-D-glucuronyl alpha-D-glucuronic acid + H2O -> D-glucuronate + alpha-D-glucuronic acid [Bacteroides sp., Bacteroides sp. J-37]; glycyrrhizin + H2O -> glycyrrhetinic acid + 2 D-glucuronate [Bacteroides sp., Bacteroides sp. J-37]; no activity with baicalin [Bacteroides sp., Bacteroides sp. J-37]; p-nitrophenyl-beta-D-glucuronide + H2O -> p-nitrophenol + D-glucuronate (3% of the activity with 18beta-glycyrrhetinic acid beta-D-glucuronyl alpha-D-glucuronic acid) [Bacteroides sp., Bacteroides sp. J-37]
KM: 0.12 mM for (3beta)-30-hydroxy-11,30-dioxoolean-12-en-3-yl 2-O-beta-D-glucopyranuronosyl-alpha-D-glucopyranosiduronic acid [Bacteroides sp.]
Molecular weight: 80000 Da [Bacteroides sp.]
pH optimum: 6-7 [Bacteroides sp.]
Purification: partial [Bacteroides sp.]

Bronnenmeier, K.; Meissner, H.; Stocker, S.; Staudenbauer, W.L. alpha-D-Glucuronidases from the xylanolytic thermophiles Clostridium stercorarium and Thermoanaerobacterium saccharolyticum (1995), Microbiology, 141, 2033-2040.
Organisms: Thermoanaerobacterium saccharolyticum, Thermoclostridium stercorarium
Substrates and products: 4-O-methyl-glucuronosyl-xylotriose + H2O -> 4-O-methyl-glucuronate + xylotriose [Thermoanaerobacterium saccharolyticum, Thermoclostridium stercorarium]; no activity with p-nitrophenyl-alpha-D-glucuronoside [Thermoanaerobacterium saccharolyticum, Thermoclostridium stercorarium]
Inhibitors (-): CuCl2 [Thermoanaerobacterium saccharolyticum, Thermoclostridium stercorarium]; ZnCl2 (no inhibition) [Thermoanaerobacterium saccharolyticum]; ZnCl2 [Thermoclostridium stercorarium]
Specific activity: 1.647 µmol/min/mg [Thermoclostridium stercorarium]; 9.6 µmol/min/mg [Thermoanaerobacterium saccharolyticum]
Localisation: intracellular [Thermoanaerobacterium saccharolyticum, Thermoclostridium stercorarium]
Subunits: dimer (2 * 71000, SDS-PAGE) [Thermoanaerobacterium saccharolyticum]; dimer (1 * 72000 + 1 * 76000, SDS-PAGE) [Thermoclostridium stercorarium]
Molecular weight: 71000 Da (2 * 71000, SDS-PAGE) [Thermoanaerobacterium saccharolyticum]; 72000 Da (1 * 72000 + 1 * 76000, SDS-PAGE) [Thermoclostridium stercorarium]; 76000 Da (1 * 72000 + 1 * 76000, SDS-PAGE) [Thermoclostridium stercorarium]; 118000 Da (gel filtration) [Thermoanaerobacterium saccharolyticum]; 124000 Da (gel filtration) [Thermoclostridium stercorarium]
pH optimum: 6 [Thermoanaerobacterium saccharolyticum, Thermoclostridium stercorarium]
pH range: 5-8 (at least 40% of maximal activity at pH-values ranging from 5 to 8) [Thermoanaerobacterium saccharolyticum, Thermoclostridium stercorarium]
Temperature optimum: 50 °C [Thermoanaerobacterium saccharolyticum]; 60 °C [Thermoclostridium stercorarium]
Thermal stability: 50 °C [Thermoanaerobacterium saccharolyticum]; 50 °C (pH 6.0, 4 h, stable) [Thermoclostridium stercorarium]; 60 °C (half-life: 14 h) [Thermoclostridium stercorarium]; 60 °C (half-life: 2-3 h) [Thermoanaerobacterium saccharolyticum]

Wood, T.M.; Wilson, C.A. alpha-(4-O-Methyl)-D-glucuronidase activity produced by rumen anaerobic fungus Piromonas communis a study of selected properties (1995), Appl. Microbiol. Biotechnol., 43, 893-900.
Organisms: no activity in Neocallimastix frontalis, no activity in Neocallimastix patriciarum, Piromyces communis
Substrates and products: 4-O-methyl-glucuronosyl-xylobiose + H2O -> 4-O-methyl-glucuronate + xylobiose [Piromyces communis]; 4-O-methyl-glucuronosyl-xylose + H2O -> 4-O-methyl-glucuronate + xylose [Piromyces communis]; 4-O-methyl-glucuronosyl-xylotriose + H2O -> 4-O-methyl-glucuronate + xylotriose [Piromyces communis]
Localisation: extracellular [Piromyces communis]
Source tissue: culture medium (of the enzyme grown in cultures containing filter paper, barley straw, birchwood xylan or birchwood sawdust as carbon source) [Piromyces communis]
Molecular weight: 100000-300000 Da (MW ranging from 100000 to 300000, the fraction with the highest activity has a MW of 103000, gel filtration) [Piromyces communis]
pH optimum: 5.5 [Piromyces communis]
pH range: 4.8-6.3 (pH 5.8: about 80% of maximal activity, pH 6.3: about 50% of maximal activity) [Piromyces communis]
Temperature optimum: 50 °C [Piromyces communis]
pH stability: 5.5 (40°C, absence of substrate, 20% loss of activity) [Piromyces communis]; 5.5 (50°C, absence of substrate, 15 min, 79% loss of activity) [Piromyces communis]
Thermal stability: 40 °C (pH 5.5, in absence of substrate, 15 min, 20% loss of activity) [Piromyces communis]; 50 °C (pH 5.5, absence of substrate, 15 min, 79% loss of activity) [Piromyces communis]

Castanares, A.; Hay, A.J.; Gordon, A.H.; McCrae, S.I.; Wood, T.M. D-Xylan-degrading enzyme system for the fungus Phanerochaete chrysosporium: isolation and partial characterisation of an alpha(4-O-methy)-D-glucuronidase (1995), J. Biotechnol., 43, 183-194.
Organisms: Aspergillus awamori, Aspergillus niger, Aspergillus phoenicis, Phanerodontia chrysosporium
Substrates and products: 4-O-methyl-glucuronosyl-xylobiose + H2O -> 4-O-methyl-glucuronate + xylobiose [Phanerodontia chrysosporium]; 4-O-methyl-glucuronosyl-xylose + H2O -> 4-O-methyl-glucuronate + xylose (no activity) [Phanerodontia chrysosporium]; 4-O-methyl-glucuronosyl-xylotriose + H2O -> 4-O-methyl-glucuronate + xylotriose [Aspergillus niger, Phanerodontia chrysosporium]
Specific activity: 4.5 µmol/min/mg [Phanerodontia chrysosporium]
Localisation: extracellular [Phanerodontia chrysosporium]
pH optimum: 3.5 [Phanerodontia chrysosporium]
pH range: 3-5 (pH 3.0: about 80% of maximal activity, pH 5.0: about 50% of maximal activity) [Phanerodontia chrysosporium]
Temperature optimum: 50 °C (at pH 3.5) [Phanerodontia chrysosporium]
pH stability: 3.5 (50°C, in absence of substrate, inactivated in 2 h) [Phanerodontia chrysosporium]; 5.5 (50°C, in absence of substrate, 58% loss of activity in 24 h) [Phanerodontia chrysosporium]
Thermal stability: 50 °C [Aspergillus niger]; 50 °C (pH 5.0, in absence of substrate, 58% loss of activity in 24 h) [Phanerodontia chrysosporium]; 50 °C (pH 3.5, in absence of substrate, inactivation in 2 h) [Phanerodontia chrysosporium]
Storage: -18°C, 4 months, complete inactivation [Phanerodontia chrysosporium]

Kawabata, Y.; Ono, K.; Gama, Y.; Yoshida, S.; Kobayashi, H.; Kusakabe, I. Purification and characterization of alpha-glucuronidase from snail acetone powder (1995), Biosci. Biotechnol. Biochem., 59, 1086-1090.
Organisms: Helix pomatia
Substrates and products: 2-O-alpha-D-glucuronosyl-D-xylose + H2O -> D-glucuronate + D-xylose; 3-O-alpha-D-glucuronosyl-D-xylose + H2O -> D-glucuronate + D-xylose; 4-O-alpha-D-glucuronosyl-D-xylose + H2O -> D-glucuronate + D-xylose; benzyl 4-O-alpha-D-glucuronosyl-beta-D-glucoside + H2O -> ?; O-alpha-glucuronosyl alpha-D-glucuronide + H2O -> D-glucuronate; p-nitrophenyl alpha-D-glucuronide + H2O -> p-nitrophenol + D-glucuronate
Metals and ions: BaCl2 (slight activation); CaCl2 (slight activation); FeCl3 (slight activation)
Inhibitors (-): Monoiodoacetic acid; N-bromosuccinimide; PCMB; SDS
KM: 0.13 mM for p-nitrophenyl alpha-D-glucopyranosyluronic acid
Subunits: x * 97000, SDS-PAGE
Molecular weight: 97000 Da (x * 97000, SDS-PAGE); 180000 Da (gel filtration)
pH optimum: 3
pH range: 2-4 (pH 2: about 30% of maximal activity, pH 4: about 70% of maximal activity)
Temperature range: 30-60 °C (about 40% of maximal activity at 30°C and at 60°C)
pH stability: 3-7 (30°C, 2 h, stable)
Thermal stability: 50 °C (stable up to)

Khandke, K.M.; Vithayathil, P.J.; Murthy, S.K. Purification and characterization of an alpha-D-glucuronidase from a thermophilic fungus, Thermoascus aurantiacus (1989), Arch. Biochem. Biophys., 274, 511-517.
Organisms: Thermoascus aurantiacus
Natural substrates and products: the three enzymes, xylanase, alpha-D-glucuronidase, and beta-glucosidase, together are responsible for complete degradation of larchwood xylan to xylose and 4-O-methyl-alpha-D-glucuronic acid
Substrates and products: 4-O-methyl-alpha-D-glucuronosyl-xyloheptaose + H2O -> 4-O-methyl-alpha-D-glucuronate + xyloheptaose; 4-O-methyl-glucuronosyl-xylobiose + H2O -> 4-O-methyl-glucuronate + xylobiose; 4-O-methyl-glucuronosyl-xylohexaose + H2O -> 4-O-methyl-glucuronate + xylohexaose; 4-O-methyl-glucuronosyl-xylopentaose + H2O -> 4-O-methyl-glucuronate + xylopentaose; 4-O-methyl-glucuronosyl-xylose + H2O -> 4-O-methyl-glucuronate + xylose; 4-O-methyl-glucuronosyl-xylotetraose + H2O -> 4-O-methyl-glucuronate + xylotetraose; 4-O-methyl-glucuronosyl-xylotriose + H2O -> 4-O-methyl-glucuronate + xylotriose
KM: 0.145 mM for 4-O-Methyl-glucuronosyl-xylotriose
Specific activity: 3.98 µmol/min/mg
Source tissue: culture filtrate
Subunits: monomer (1 * 107000, SDS-PAGE)
Molecular weight: 107000 Da (1 * 107000, SDS-PAGE); 118000 Da (gel filtration)
pH optimum: 4.5
pH range: 3-5.8 (about 45% of maximal activity at pH 3 and at pH 5.8)
Temperature optimum: 65 °C
Temperature range: 40-75 °C (40°C: about 35% of maximal activity, 75°C: about 30% of maximal activity)
Thermal stability: 1 mg/ml of substrate protects against heat inactivation; 50 °C (in absence of substrate, 6 h, 15% loss of activity); 60 °C (in absence of substrate, t1/2: 192 min); 60 °C (in absence of substrate, 6 h, 58% loss of activity); 70 °C (in absence of substrate, t1/2: 28 min)

Shao, W.; Obi, S.K.C.; Puls, J.; Wiegel, J. Purification and characterization of the alpha-glucuronidase from Thermoanaerobacterium sp. strain JW/SL-YS485, an important enzyme for the utilization of substituted xylans (1995), Appl. Environ. Microbiol., 61, 1077-1081.
Organisms: Thermoanaerobacterium saccharolyticum, Thermoanaerobacterium saccharolyticum JW/SL-YS485
Natural substrates and products: important enzyme for the utilization of substituted xylans [Thermoanaerobacterium saccharolyticum, Thermoanaerobacterium saccharolyticum JW/SL-YS485]; enzyme is induced by growth on beech wood or birch wood [Thermoanaerobacterium saccharolyticum, Thermoanaerobacterium saccharolyticum JW/SL-YS485]
Substrates and products: 4-O-methyl-D-glucuronosylxylan + H2O -> 4-O-methyl-D-glucuronate + xylan [Thermoanaerobacterium saccharolyticum, Thermoanaerobacterium saccharolyticum JW/SL-YS485]; 4-O-methyl-glucuronosyl-xylobiose + H2O -> 4-O-methyl-glucuronate + xylobiose [Thermoanaerobacterium saccharolyticum]; 4-O-methyl-glucuronosyl-xylotetraose + H2O -> 4-O-methyl-glucuronate + xylotetraose [Thermoanaerobacterium saccharolyticum, Thermoanaerobacterium saccharolyticum JW/SL-YS485]; 4-O-methyl-glucuronosyl-xylotriose + H2O -> 4-O-methyl-glucuronate + xylotriose [Thermoanaerobacterium saccharolyticum, Thermoanaerobacterium saccharolyticum JW/SL-YS485]
KM: 0.76 mM for 4-O-Methyl-glucuronosyl-xylobiose [Thermoanaerobacterium saccharolyticum]
Specific activity: 8.4 µmol/min/mg [Thermoanaerobacterium saccharolyticum]
Localisation: cell associated [Thermoanaerobacterium saccharolyticum]
Subunits: dimer (2 * 74000, SDS-PAGE) [Thermoanaerobacterium saccharolyticum]
Molecular weight: 74000 Da (2 * 74000, SDS-PAGE) [Thermoanaerobacterium saccharolyticum]; 130000 Da (gel filtration, native PAGE) [Thermoanaerobacterium saccharolyticum]
pH optimum: 5.4 [Thermoanaerobacterium saccharolyticum]
pH range: 5-6.2 (pH 5: about 85% of maximal activity, pH 6.2: about 65% of maximal activity) [Thermoanaerobacterium saccharolyticum]
Temperature optimum: 60 °C [Thermoanaerobacterium saccharolyticum]
Temperature range: 45-65 °C (45°C: about 80% of maximal activity, 65°C: about 85% of maximal activity) [Thermoanaerobacterium saccharolyticum]
pH stability: 6.2-7.9 (60°C, stable for 1 h) [Thermoanaerobacterium saccharolyticum]
Thermal stability: 60 °C (pH 6.2-7.9, stable for 1 h) [Thermoanaerobacterium saccharolyticum]; 62 °C (half-life: 1 h) [Thermoanaerobacterium saccharolyticum]

Siika-aho, M.; Tenkanen, M.; Buchert, J.; Puls, J.; Viikari, L. An alpha-glucuronidase from Trichoderma reesei RUT C-30 (1994), Enzyme Microb. Technol., 16, 813-819.
Organisms: Trichoderma reesei, Trichoderma reesei RUT C-30
Substrates and products: 4-O-methyl-glucuronosyl-xylobiose + H2O -> 4-O-methyl-glucuronate + xylobiose [Trichoderma reesei, Trichoderma reesei RUT C-30]; 4-O-methyl-glucuronosyl-xylose + H2O -> 4-O-methyl-glucuronate + xylose [Trichoderma reesei, Trichoderma reesei RUT C-30]; 4-O-methyl-glucuronosyl-xylotetraose + H2O -> 4-O-methyl-glucuronate + xylotetraose [Trichoderma reesei, Trichoderma reesei RUT C-30]; 4-O-methyl-glucuronosyl-xylotriose + H2O -> 4-O-methyl-glucuronate + xylotriose [Trichoderma reesei, Trichoderma reesei RUT C-30]; acetylated glucuronoxylan + H2O -> ? [Trichoderma reesei]; enzyme prefers low-molecular-weight xylooligomers as substrates. The enzyme acts almost exclusively on the bond between the terminal xylose at the nonreducing end of the xylose chain and the methyl glucuronic acid attached to it [Trichoderma reesei, Trichoderma reesei RUT C-30]
Subunits: x * 91000, SDS-PAGE [Trichoderma reesei]
Molecular weight: 91000 Da (x * 91000, SDS-PAGE) [Trichoderma reesei]
pH optimum: 4.5-6 [Trichoderma reesei]
pH range: 3.3-7 (pH 3.3: about 60% of maximal activity, pH 7: about 50% of maximal activity) [Trichoderma reesei]
Temperature optimum: 60 °C [Trichoderma reesei]
pH stability: 4.8-5.5 (40°C, 24 h, stable) [Trichoderma reesei]; 6.6 (40°C, 24 h, 22% loss of activity) [Trichoderma reesei]
Thermal stability: 40 °C (pH 6.2-7.9, stable for 1 h) [Trichoderma reesei]; 50 °C (pH 4.8, 24 h, 50% loss of activity) [Trichoderma reesei]

Ruile, P.; Winterhalter, C.; Liebl, W. Isolation and analysis of a gene encoding alpha-glucuronidase, an enzyme with a novel primary structure involved in the breakdown of xylan (1997), Mol. Microbiol., 23, 267-279.
Organisms: Thermotoga maritima, Thermotoga maritima MSB8 / DSM 3109 / ATCC 43589
Substrates and products: 4-O-methyl-glucuronosyl-xylobiose + H2O -> 4-O-methyl-glucuronate + xylobiose [Thermotoga maritima, Thermotoga maritima MSB8 / DSM 3109 / ATCC 43589]
Inhibitors (-): Ag+ [Thermotoga maritima]; Cd2+ (1 mM, strong inhibition) [Thermotoga maritima]; Cu2+ (1 mM, strong inhibition) [Thermotoga maritima]; Hg2+ (1 mM, strong inhibition) [Thermotoga maritima]; p-hydroxymercuribenzoate [Thermotoga maritima]; Pb2+ (1 mM, strong inhibition) [Thermotoga maritima]; Zn2+ (1 mM, strong inhibition) [Thermotoga maritima]
KM: 0.95 mM for 4-O-Methyl-glucuronosyl-xylobiose [Thermotoga maritima]
pH optimum: 6.3 [Thermotoga maritima]
pH range: 5-8 (pH 5: about 35% of maximal activity, pH 8: about 45% of maximal activity) [Thermotoga maritima]
Temperature optimum: 85 °C [Thermotoga maritima]
Temperature range: 60-100 °C (about 45% of maximal activity at 60°C and at 100°C) [Thermotoga maritima]
Thermal stability: 55-75 °C (partial inactivation, but thereafter the residual activity remains nearly constant for several days) [Thermotoga maritima]
Cloning: expression in Escherichia coli [Thermotoga maritima]
Purification: recombinant enzyme [Thermotoga maritima]

Kawabata, Y.; Kuno, A.; Gama, Y.; Kusakabe, I. Substrate specificity of alpha-glucuronidase isolated from snail acetone powder (1996), Biosci. Biotechnol. Biochem., 60, 524-525.
Organisms: Helix pomatia
Substrates and products: 2-O-alpha-(4-O-methyl-alpha-D-glucopyranosyluronic acid)-D-xylose + H2O -> 4-O-methylglucuronic acid + D-xylose; 2-O-alpha-D-glucopyranosyluronic acid-D-xylose + H2O -> alpha-D-glucopyranosyluronic acid + D-xylose; 4-O-methyl-glucuronosyl-xylose + H2O -> 4-O-methyl-glucuronate + xylose; O-alpha-D-glucopyranosyluronic acid-alpha-D-glucopyranosiduronic acid + H2O -> alpha-D-glucopyranosyluronic acid + alpha-D-glucopyranosiduronic acid; p-nitrophenyl alpha-D-glucuronide + H2O -> p-nitrophenol + D-glucuronate
KM: 0.13 mM for p-nitrophenyl alpha-D-glucopyranosyluronic acid; 0.33 mM for 2-O-alpha-D-Glucopyranosyluronic acid-D-xylose; 0.36 mM for O-alpha-D-glucopyranosyluronic acid-alpha-D-glucopyranosiduronic acid; 17.6 mM for 2-O-alpha-(4-O-methyl-alpha-D-glucopyranosyluronic acid)-D-xylose
Subunits: x * 97000, SDS-PAGE
Molecular weight: 97000 Da (x * 97000, SDS-PAGE); 180000 Da (gel filtration)

Zaide, G.; Shallom, D.; Shulami, S.; Zolotnitsky, G.; Golan, G.; Baasov, T.; Shoham, G.; Shoham, Y. Biochemical characterization and identification of catalytic residues in alpha-glucuronidase from Bacillus stearothermophilus T-6 (2001), Eur. J. Biochem., 268, 3006-3016.
Organisms: Geobacillus stearothermophilus, Geobacillus stearothermophilus T-6
Substrates and products: aldotetraouronic acid + H2O -> ? [Geobacillus stearothermophilus, Geobacillus stearothermophilus T-6]
Metals and ions: Fe3+ (1 mM, 25% activation) [Geobacillus stearothermophilus]
Inhibitors (-): Ag+ (1 mM, 90% inhibition) [Geobacillus stearothermophilus]; Cu2+ (0.1 mM, complete inhibition) [Geobacillus stearothermophilus]; Hg2+ (25% inhibition at 0.1 mM, complete inhibition at 1 mM) [Geobacillus stearothermophilus]; K+ (1 mM, 15% inhibition) [Geobacillus stearothermophilus]; Ni2+ (1 mM, 10% inhibition) [Geobacillus stearothermophilus]; Zn2+ (1 mM, 55% inhibition) [Geobacillus stearothermophilus]
KM: 0.2 mM for aldotetraouronic acid (55°C) [Geobacillus stearothermophilus]
kcat: 54.9 s-1 for aldotetraouronic acid (55°C) [Geobacillus stearothermophilus]
Specific activity: 42 µmol/min/mg [Geobacillus stearothermophilus]
Variants: D274A (as active as wild-type enzyme) [Geobacillus stearothermophilus]; D364A (0.000015% of wild-type activity) [Geobacillus stearothermophilus]; D364A/E392C (0.0000004% of wild-type activity) [Geobacillus stearothermophilus]; E158N (0.07% of wild-type activity) [Geobacillus stearothermophilus]; E285N (0.0002% of wild-type activity) [Geobacillus stearothermophilus]; E386Q (0.07% of wild-type activity) [Geobacillus stearothermophilus]; E392C (0.00002% of wild-type activity) [Geobacillus stearothermophilus]; E510A (20% of wild-type activity) [Geobacillus stearothermophilus]; truncated forms of the enzyme, lacking either 126 amino acids from its N-terminus or 81 amino acids from its C-terminus, exhibit low residual activity [Geobacillus stearothermophilus]
Subunits: x * 78480, calculated from sequence [Geobacillus stearothermophilus]
Molecular weight: 78480 Da (x * 78480, calculated from sequence) [Geobacillus stearothermophilus]
pH optimum: 5.5-6 [Geobacillus stearothermophilus]
pH range: 4.5-7.5 (about 40% of maximal activity at pH 4.5 and pH 7.5) [Geobacillus stearothermophilus]
Temperature optimum: 65 °C [Geobacillus stearothermophilus]
Temperature range: 45-70 °C (45°C: about 35% of maximal activity, 70°C: about 50% of maximal activity) [Geobacillus stearothermophilus]
Thermal stability: 70 °C (20 min, no less of activity) [Geobacillus stearothermophilus]; 73.4 °C (denaturation at) [Geobacillus stearothermophilus]; 75 °C (20 min, 70% loss of activity) [Geobacillus stearothermophilus]
Cloning: overexpression in Escherichia coli using the T7 polymerase expression system [Geobacillus stearothermophilus]
Purification: recombinant [Geobacillus stearothermophilus]

Golan, G.; Shallom, D.; Teplitsky, A.; Zaide, G.; Shulami, S.; Baasov, T.; Stojanoff, V.; Thompson, A.; Shoham, Y.; Shoham, G. Crystal structures of Geobacillus stearothermophilus alpha-glucuronidase complexed with its substrate and products: mechanistic implications (2004), J. Biol. Chem., 279, 3014-3024.
Organisms: Geobacillus stearothermophilus
Crystal structure: hanging drop method, several high resolution crystal structures of the alpha-glucuronidase in complex with its substrate and products: structure of wild-type enzyme, structure of mutant enzyme E285N, mutant enzyme in complex with aldotetraouronic acid
Names used: AguA

Nurizzo, D.; Nagy, T.; Gilbert, H.J.; Davies, G.J. The structural basis for catalysis and specificity of the Pseudomonas cellulosa alpha-glucuronidase, GlcA67A (2002), Structure, 10, 547-556.
Organisms: Cellvibrio japonicus
Substrates and products: aldobiouronic acid + H2O -> ?; aldopentaouronic acid + H2O -> ?; aldotetraouronic acid + H2O -> ?; aldotriouronic acid + H2O -> 4-O-methyl-alpha-D-glucuronic acid + Xylbeta(1-4)Xylbeta(1-4)Xyl
KM: 0.28 mM for aldotriouronic acid; 0.36 mM for aldotetraouronic acid; 0.42 mM for aldopentaouronic acid; 0.53 mM for aldobiouronic acid
kcat: 69.2 s-1 for aldobiouronic acid; 96 s-1 for aldotriouronic acid; 102.5 s-1 for aldotetraouronic acid; 131.9 s-1 for aldopentaouronic acid
Variants: D365A (activity is 0.0001% of wild-type activity); D365C (activity is 0.0001% of wild-type activity); E292A (activity is 0.0001% of wild-type activity); E292C (activity is 0.0001% of wild-type activity); E393A (activity is 0.0001% of wild-type activity); E393C (activity is22% of wild-type activity)
Crystal structure: hanging-drop vapor diffusion method
Purification: recombinant
Names used: GlcA67A

Teplitsky, A.; Shulami, S.; Moryles, S.; Zaide, G.; Shoham, Y.; Shoham, G. Crystallization and preliminary X-ray analysis of alpha-D-glucuronidase from Bacillus stearothermophilus T-6 (1999), Acta Crystallogr. Sect. D, D55, 869-872.
Organisms: Geobacillus stearothermophilus, Geobacillus stearothermophilus T-6
Crystal structure: hanging-drop vapor diffusion method. Two crystal forms: T1 and M1. T1 form: space group P4(1)2(1)2 or P4(3)2(1)2 with unit-cell dimensions a = b = 76.1 A, c = 331.2 A. The crystals are mechanically strong, are stable in the X-ray beam and diffract X-rays to better than 2.4 A resolution. M1 form: space group P2(1) with unit-cell dimensions a = 65.8, b = 127.4, c = 96.6 A and beta = 97.9°. The crystals are quite strong and stable and diffract to better than 2.8 A resolution [Geobacillus stearothermophilus]

Biely, P.; Hirsch, J.; la Grange, D.C.; van Zyl, W.H.; Prior, B.A. A chromogenic substrate for a beta-xylosidase-coupled assay of alpha-glucuronidase (2000), Anal. Biochem., 286, 289-294.
Organisms: Aspergillus tubingensis, Aureobasidium pullulans, Trichoderma reesei, Trichoderma reesei RUT C-30
Protein: RUT C-30 [Trichoderma reesei, Trichoderma reesei RUT C-30]
Substrates and products: 4-nitrophenyl 2-(4-O-methyl-alpha-D-glucopyranosyl)-beta-D-xylopyranoside + H2O -> 4-nitrophenyl beta-D-xylopyranoside + 4-O-methyl-alpha-D-glucopyranose [Trichoderma reesei, Aureobasidium pullulans, Aspergillus tubingensis, Trichoderma reesei RUT C-30]
KM: 0.21 mM for 4-nitrophenyl 2-(4-O-methyl-alpha-D-glucopyranosyl)-beta-D-xylopyranoside (37°C, pH 5.0) [Aureobasidium pullulans]; 0.39 mM for 4-nitrophenyl 2-(4-O-methyl-alpha-D-glucopyranosyl)-beta-D-xylopyranoside (37°C, pH 5.0) [Trichoderma reesei]; 0.58 mM for 4-nitrophenyl 2-(4-O-methyl-alpha-D-glucopyranosyl)-beta-D-xylopyranoside (37°C, pH 5.0) [Aspergillus tubingensis]
Application: analysis (development of a precise alpha-glucuronidase assay by coupling the alpha-glucuronidase catalyzed formation of 4-nitrophenyl beta-D-xylopyranoside with its efficient hydrolysis by xylosidase. A recombinant strain of Saccharomyces cerevisiae, harboring and expressing the beta-xylosidase gene xlnD of Aspergillus niger under control of the alcohol dehydrogenase II promoter on a multicopy plasmid, is used as source of beta-xylosidase) [Trichoderma reesei, Aureobasidium pullulans, Aspergillus tubingensis]

Choi, I.D.; Kim, H.Y.; Choi, Y.J. Gene cloning and characterization of alpha-glucuronidase of Bacillus stearothermophilus No. 236 (2000), Biosci. Biotechnol. Biochem., 64, 2530-2537.
Organisms: Geobacillus stearothermophilus
Protein: No. 236
Natural substrates and products: the enzyme is involved in hydrolysis of xylan. Presence of endoxylanase is critical for efficient alpha-glucuronidase activity, and efficient alpha-glucuronidase activity is essential for the complete hydrolysis of intact xylan
Substrates and products: 2-O-alpha-(4-O-methyl-alpha-D-glucopyranosyluronic)-D-xylobiose + H2O -> 4-O-methylglucuronic acid + D-xylobiose (i.e. aldotriouronic acid); aldobiouronic acid + H2O -> ?; aldotetraouronic acid + H2O -> ?
Inhibitors (-): Ag+ (1 mM, 58% inhibition); Cu2+ (1 mM, complete inhibition); Hg2+ (1 mM, complete inhibition); Mn2+ (1 mM, 78% inhibition); Pb2+ (1 mM, 53% inhibition); Zn2+ (1 mM, 43% inhibition)
KM: 0.78 mM for 2-O-alpha-(4-O-methyl-alpha-D-glucopyranosyluronic)-D-xylobiose (40°C, pH 6.5)
Specific activity: 15.3 µmol/min/mg (hydrolysis of 2-O-alpha-(4-O-methyl-alpha-D-glucopyranosyluronic)-D-xylobiose)
Localisation: intracellular
Subunits: dimer (2 * 77000, SDS-PAGE); dimer (2 * 78156, calculated from sequence)
Molecular weight: 77000 Da (2 * 77000, SDS-PAGE); 78156 Da (2 * 78156, calculated from sequence); 161000 Da (gel filtration)
pH optimum: 6.5
Temperature optimum: 40 °C
pI: 5.34 (calculated from sequence)
Thermal stability: 45 °C (4 h, 20% loss of activity); 50 °C (half-life: 50 min)
Cloning: expression in Escherichia coli

Suresh, C.; Kitaoka, M.; Hayashi, K. A thermostable non-xylanolytic alpha-glucuronidase of Thermotoga maritima MSB8 (2003), Biosci. Biotechnol. Biochem., 67, 2359-2364.
Organisms: Thermotoga maritima, Thermotoga maritima MSB8 / DSM 3109 / ATCC 43589
Protein: aguA (P96105) [Thermotoga maritima, Thermotoga maritima MSB8 / DSM 3109 / ATCC 43589]
Substrates and products: p-nitrophenyl alpha-D-glucuronopyranoside + H2O -> p-nitrophenol + D-glucuronate [Thermotoga maritima, Thermotoga maritima MSB8 / DSM 3109 / ATCC 43589]
Activators (+): 2-mercaptoethanol (maximal activation at 150 mM) [Thermotoga maritima]; DTT (activates) [Thermotoga maritima]; L-cysteine (maximal activation at 0.6 mM, 15% of the activation with 2-mercaptoethanol) [Thermotoga maritima]; NAD+ (maximal activation at 0.5 mM) [Thermotoga maritima]
Inhibitors (-): Mn2+ (required) [Thermotoga maritima]
KM: 0.1 mM for p-nitrophenyl alpha-D-glucuronopyranoside [Thermotoga maritima]
kcat: 0.28 s-1 for p-nitrophenyl alpha-D-glucuronopyranoside [Thermotoga maritima]
Temperature optimum: 80 °C [Thermotoga maritima]
Temperature range: 60-90 °C (60°C: about 50% of maximal activity, 90°C: about 80% of maximal activity) [Thermotoga maritima]
pH stability: 4-12 (30 min, stable between pH 4 and pH 12) [Thermotoga maritima]
Thermal stability: 70 °C (30 min, stable up to) [Thermotoga maritima]; 80 °C (30 min, 10% loss of activity) [Thermotoga maritima]; 90 °C (30 min, complete inactivation) [Thermotoga maritima]
Cloning: expression in Escherichia coli [Thermotoga maritima]
Purification: recombinant [Thermotoga maritima]
Names used: Agu4B [Thermotoga maritima]; non-xylanolytic alpha-glucuronidase [Thermotoga maritima]